PI4K2A (phosphatidylinositol 4-kinase type 2 alpha)
Signalling relations curated in SPIKE. Organism: Homo sapiens.

Interacts with: GABARAP [PMID 20562859]; DVL1 [PMID 19561074]; GABARAPL2 [PMID 20562859]